3,5-Dihydroxy-phenylglycine (cpd08819) in ModelSEED biochemistry

formula C8H9NO4, charge 0, mass 183.0; SMILES [NH3+][C@H](C(=O)[O-])c1cc(O)cc(O)c1; InChIKey HOOWCUZPEFNHDT-ZETCQYMHSA-N

Synonyms: (2S)-azaniumyl(3,5-dihydroxyphenyl)acetate; (S)-3,5-dihydroxyphenylglycine; (S)-3,5-Dihydroxyphenylglycine; L-(3,5-dihydroxyphenyl)glycine; L-3,5-Dihydroxyphenylglycine

KEGG C12026; MetaCyc CPD-15752; ChEBI 75204

Formed in:
- Pyridoxamine phosphate + 3,5-Dihydroxyphenylglyoxylate <=> Pyridoxal phosphate + 3,5-Dihydroxy-phenylglycine (rxn04483)
Consumed in:
- 2-Oxoglutarate + 3,5-Dihydroxy-phenylglycine <=> L-Glutamate + 3,5-Dihydroxyphenylglyoxylate (rxn39738, EC 2.6.1.103)